1,2,3,6,7,8-hexachlorodibenzodioxin
Pusa sibirica, Comparative Toxicogenomics Database, MeSH C046838

1,2,3,6,7,8-hexachlorodibenzodioxin results in increased expression of mRNA:
- AHR (PMID 16111922)
